Reaction: S-adenosyl-L-homocysteine + 3'-demethylstaurosporine = S-adenosyl-L-methionine + O-Demethyl-N-demethyl-staurosporine
Mass and charge balanced.
Compounds:
- S-adenosyl-L-homocysteine (MNXM1102167; chebi:57856), C14H20N6O5S, charge 0, SMILES NC1=NC=NC2=C1N=CN2[C@@H]1O[C@H](CSCC[C@H]([NH3+])C(=O)[O-])[C@@H](O)[C@H]1O
- 3'-demethylstaurosporine (MNXM3831; chebi:57473), C27H25N4O3, charge 1, SMILES C[NH2+][C@@H]1C[C@H]2O[C@@](C)([C@@H]1O)N1C3=C(C=CC=C3)C3=C4CNC(=O)C4=C4C5=C(C=CC=C5)N2C4=C31
- S-adenosyl-L-methionine (MNXM1363767; chebi:59789), C15H23N6O5S, charge 1, SMILES C[S+](CC[C@H]([NH3+])C(=O)[O-])C[C@H]1O[C@@H](N2C=NC3=C2N=CN=C3N)[C@H](O)[C@@H]1O
- O-Demethyl-N-demethyl-staurosporine (MNXM9939; chebi:190756), C26H22N4O3, charge 0, SMILES C[C@]12O[C@H](C[C@@H](N)[C@H]1O)N1C3=C(C=CC=C3)C3=C4C(=O)NCC4=C4C5=C(C=CC=C5)N2C4=C31

The same reaction in each source database:
- MetaCyc: S-adenosyl-L-methionine + 3'-O-demethyl-4'-N-demethyl-staurosporine => 3'-O-demethyl-staurosporine + S-adenosyl-L-homocysteine + H+
- ModelSEED: S-Adenosyl-L-methionine + 3'-O-demethyl-4'-N-demethyl-staurosporine = S-Adenosyl-homocysteine + H+ + 3'-Demethylstaurosporine

Names: RXN-10929.c
EC numbers: 2.1.1
Source identifiers: MetaCyc RXN-10929, ModelSEED rxn21226
MetaNetX MNXR140195
